microRNA: hsa-miR-6737-5p
Species: Homo sapiens
Database: miRTarBase
Content: experimentally tested microRNA to target interactions; genes are those of the organism named

Weak evidence from HITS-CLIP, PMID 19536157 (4):
- NUP42 (nucleoporin 42)
- ELN (elastin)
- GDE1 (glycerophosphodiester phosphodiesterase 1)
- FXN (frataxin)

Weak evidence from HITS-CLIP, PMID 23313552 (3):
- APOL6 (apolipoprotein L6)
- ATXN2 (ataxin 2)
- NPR1 (natriuretic peptide receptor 1)

Weak evidence from HITS-CLIP, PMID 23824327 (7):
CACUL1, CRLF1, FGF19, LRTOMT, RIF1, RPH3AL, THBS2

Weak evidence from HITS-CLIP, PMID 24906430 (2):
- GLI2 (GLI family zinc finger 2)
- MAPK10 (mitogen-activated protein kinase 10)

Weak evidence from HITS-CLIP, PMID 27418678 (1):
- MAF (MAF bZIP transcription factor)

Weak evidence from HITS-CLIP, PMID 28735896 (2):
- SLC66A2 (solute carrier family 66 member 2)
- SNW1 (SNW domain containing 1)

Weak evidence from PAR-CLIP, PMID 20371350 (1):
YKT6

Weak evidence from PAR-CLIP, PMID 21572407 (3):
- MARCHF9 (membrane associated ring-CH-type finger 9)
- SRPRA (SRP receptor subunit alpha)
- ADM (adrenomedullin)

Weak evidence from PAR-CLIP, PMID 22012620 (2):
TNRC6A, TRIM71

Weak evidence from PAR-CLIP, PMID 23446348 (8):
- ZNF321P (zinc finger protein 321, pseudogene)
- LEAP2 (liver enriched antimicrobial peptide 2)
- DNAJC8 (DnaJ heat shock protein family (Hsp40) member C8)
- H2AC21 (H2A clustered histone 21)
- SETBP1 (SET binding protein 1)
- PAQR3 (progestin and adipoQ receptor family member 3)
- H3-4 (H3.4 histone, cluster member)
- GLRX (glutaredoxin)

Weak evidence from PAR-CLIP, PMID 23592263 (32):
- TRIM28 (tripartite motif containing 28)
- UBE2S (ubiquitin conjugating enzyme E2 S)
- MID1IP1 (MID1 interacting protein 1)
- MDM4 (MDM4 regulator of p53)
- CABP4 (calcium binding protein 4)
- COX10 (cytochrome c oxidase assembly factor heme A:farnesyltransferase COX10)
- UQCRH (ubiquinol-cytochrome c reductase hinge protein)
- CYP2W1 (cytochrome P450 family 2 subfamily W member 1)
- UBTF (upstream binding transcription factor)
- NAA50 (N-alpha-acetyltransferase 50, NatE catalytic subunit)
- EPN1 (epsin 1)
- DDX39B (DExD-box helicase 39B)
- CDH6 (cadherin 6)
- CSTF2 (cleavage stimulation factor subunit 2)
- PRRC2B (proline rich coiled-coil 2B)
- HDGF (heparin binding growth factor)
- CYP11A1 (cytochrome P450 family 11 subfamily A member 1)
- ASB6 (ankyrin repeat and SOCS box containing 6)
- MAX (MYC associated transcriptional regulator X)
- TMEM43 (transmembrane protein 43)
- TMED10 (transmembrane p24 trafficking protein 10)
- SPATA6 (spermatogenesis associated 6)
- KLHDC8A (kelch domain containing 8A)
- ZBTB7A (zinc finger and BTB domain containing 7A)
- PGPEP1 (pyroglutamyl-peptidase I)
- SEC22C (SEC22 homolog C, vesicle trafficking protein)
- FOXRED2 (FAD dependent oxidoreductase domain containing 2)
- UCK1 (uridine-cytidine kinase 1)
- BMP2 (bone morphogenetic protein 2)
- MUC17 (mucin 17, cell surface associated)
- TIMCC (TIM double twin CX3C motif chaperone)
- SETD1B (SET domain containing 1B, histone lysine methyltransferase)

Weak evidence from PAR-CLIP, PMID 24398324 (4):
- ZNF385A (zinc finger protein 385A)
- USH1G (USH1 protein network component sans)
- PLCG2 (phospholipase C gamma 2)
- NCOA3 (nuclear receptor coactivator 3)

Weak evidence from PAR-CLIP, PMID 26701625 (28):
- ARL2 (ARF like GTPase 2)
- C8orf58 (chromosome 8 open reading frame 58)
- CBX6 (chromobox 6)
- CCND1 (cyclin D1)
- CDKN1A (cyclin dependent kinase inhibitor 1A)
- CHERP (calcium homeostasis endoplasmic reticulum protein)
- ESS2 (ess-2 spliceosome associated protein)
- FBRS (fibrosin)
- FBXL18 (F-box and leucine rich repeat protein 18)
- GINS3 (GINS complex subunit 3)
- IP6K1 (inositol hexakisphosphate kinase 1)
- LMNB2 (lamin B2)
- MEF2D (myocyte enhancer factor 2D)
- MLLT1 (MLLT1 super elongation complex subunit)
- MLX (MAX dimerization protein MLX)
- MPP2 (MAGUK p55 scaffold protein 2)
- PABPN1 (poly(A) binding protein nuclear 1)
- PDLIM5 (PDZ and LIM domain 5)
- PLEKHM1 (pleckstrin homology and RUN domain containing M1)
- PPP1R9B (protein phosphatase 1 regulatory subunit 9B)
- R3HDM4 (R3H domain containing 4)
- RPS6KA4 (ribosomal protein S6 kinase A4)
- SCAMP4 (secretory carrier membrane protein 4)
- SELENON (selenoprotein N)
- SPRY4 (sprouty RTK signaling antagonist 4)
- TCF3 (transcription factor 3)
- TNRC18 (trinucleotide repeat containing 18)
- TOR2A (torsin family 2 member A)

Weak evidence from PAR-CLIP, PMID 27292025 (5):
- PPIA (peptidylprolyl isomerase A)
- MICAL2 (microtubule associated monooxygenase, calponin and LIM domain containing 2)
- RHOB (ras homolog family member B)
- FIBCD1 (fibrinogen C domain containing 1)
- RAB5C (RAB5C, member RAS oncogene family)
